YPR158C-D (SGD:S000007362)
GO-CAM causal activity model. Organism: Saccharomyces cerevisiae S288C.

Annotated activities:
- YPR158C-D has DNA-directed DNA polymerase activity [sequence similarity: PMID 9582191]
- YPR158C-D has RNA binding [sequence similarity: PMID 9582191]
- YPR158C-D has RNA nuclease activity [sequence similarity: PMID 9582191]
- YPR158C-D has RNA-directed DNA polymerase activity [sequence similarity: PMID 9582191]
- YPR158C-D acts in retrotransposition [sequence similarity: PMID 9582191]
- YPR158C-D has peptidase activity [sequence similarity: PMID 9582191]
- YPR158C-D has zinc ion binding [automatically integrated combinatorial: PMID 30358795]
Other statements:
- YPR158C-D (located in nucleus) [direct assay: PMID 9448009]
- YPR158C-D (located in retrotransposon nucleocapsid) [sequence similarity: PMID 9582191]